Pathway figure: Novel sterol metabolic network of Trypanosoma brucei procyclic and bloodstream forms
Paper: Novel sterol metabolic network of Trypanosoma brucei procyclic and bloodstream forms. Craigen R. Nes, et al. Biochem J. ;443(1):267-277. PMC3491665, F1
Candidate Homo sapiens genes, from OCR of the figure and alias matching: CD3E, CD3D, CD247, CD3G, CHD2

Caption: Structures shown are: 1, lanosterol; 2, cycloartenol; 3, 4,4-dimethyl cholesta-8,14,24-trienol; 4, 31-norlanosterol; 5, eburicol; 7, cholesta-5,7,24-trienol; 8, zymosterol; 9, protothecasterol; 10, cholesterol; 11, DTO; 12, ETO; 13, ergosterol; and 14, 22-dehydroporiferasterol. Structures enclosed in boxes indicate different labelling patterns for sterols originating in the acetate–MVA pathway (10, 12 and 13a) from [1-13C]glucose or [2-13C]acetate, the leucine pathways from [2-13C]leucine (13b) or the MVA-independent pathway from [1-13C]glucose (13c). Sterol side-chain constructions originating from [methyl-2H3]methionine are shown in structures 11–13. 4-SMO, sterol C4-decarboxylase.
